A biochemical reaction

Equation
L-Gulono-1,4-lactone + NADP+ <=> D-Glucuronolactone + NADPH + H+

Compounds
- NADPH (C00005, C21H30N7O17P3)
- NADP+ (C00006, C21H29N7O17P3)
- H+ (C00080, H)
- L-Gulono-1,4-lactone (C01040, C6H10O6)
- D-Glucuronolactone (C02670, C6H8O6)

Substrate-product pairs
- NADPH / NADP+ (RC00001)
- L-Gulono-1,4-lactone / D-Glucuronolactone (RC00099)

Pathways
- Ascorbate and aldarate metabolism (map00053)
- Metabolic pathways (map01100)

This reaction is L-gulono-1,4-lactone:NADP+ 1-oxidoreductase.
KEGG reaction R03183

Enzymes
- glucuronolactone reductase (EC 1.1.1.20)

Cross-references
- RHEA: 18928
